Curated chemical-gene interactions, Comparative Toxicogenomics Database
Organism: organism not stated

The compound results in decreased activity of protein:
- ACHE, BCHE (PMID 30974029)

Effects on cell and tissue processes:
- the compound results in decreased alpha-amylase activity (PMID 30974029)

Compound: tannic acid (MeSH C000726650)
